Organism: Xenopus laevis
Source: iPTMnet
Note: the organism is that of the substrates

Substrates (phosphorylation sites) (1):
- cpeb1.L (cytoplasmic polyadenylation element binding protein 1 L homeolog): S174 (UniProt); PMID 10749216

Enzyme: aurka
